Kinase: GRK1 (G protein-coupled receptor kinase 1)
Organism: Bos taurus
Source: PhosphoSitePlus kinase-substrate dataset
Notation: residue and position, then seven residues on each side, with modifiable residues in lower case

Substrates (2):
- RHO (rhodopsin): S334 PLGDDEAsttVsKtE (in vitro, human kinase); T340 AsttVsKtEtsQVAP (in vitro, human kinase); T342 ttVsKtEtsQVAPA_ (in vitro, human kinase); S343 tVsKtEtsQVAPA__ (in vitro, human kinase); S338 DEAsttVsKtEtsQV (in vitro, human kinase)
- GRK1 (G protein-coupled receptor kinase 1): S5 ___MDFGsLEtVVAN (in vitro); T8 MDFGsLEtVVANSAF (in vitro); T489 QDVGAFstVKGVAFE (in vivo and in vitro); S488 IQDVGAFstVKGVAF (in vivo and in vitro); S21 AFIAARGsFDASSGP (in vitro)
